Thyroid Hormones
Xenopus laevis, Comparative Toxicogenomics Database, MeSH D013963

Thyroid Hormones results in increased expression of mRNA:
- RHO (PMID 15270780)

Thyroid Hormones binds to protein:
- THRB (PMID 15270780)

Interactions in context:
- [Alitretinoin co-treated with Thyroid Hormones] results in decreased expression of RHO mRNA (PMID 15270780)
